MNXR152565: naringenin 3',5'-hydroxylase

Reaction: 2 a reduced flavin (MNXM728238) + 2 O2 (MNXM735438) + (2S)-naringenin (MNXM738152) = 2 an oxidized flavin (MNXM729100) + (2S)-dihydrotricetin (MNXM739729) + 2 H2O (WATER)
Not balanced or not checked.
EC numbers: 1.14.14.81 (flavonoid 3',5'-hydroxylase)

The same reaction in each source database:
- MetaCyc RXN-13717 (naringenin 3',5'-hydroxylase): (2S)-naringenin + 2 dioxygen + 2 a reduced [NADPH-hemoprotein reductase] => (2S)-dihydrotricetin + 2 H2O + 2 an oxidized [NADPH-hemoprotein reductase] + H+
